NSA2: innate immunity interactions
Curated in InnateDB. Organism: Homo sapiens.

RNF2 (RING1B) physically associates with NSA2 (physical association). coimmunoprecipitation, epithelial cell, prostate gland, PMID 24457600